Reaction: diphosphate + 4-hydroxy-3-(all-trans-nonaprenyl)benzoate = 4-hydroxybenzoate + all-trans-nonaprenyl diphosphate
Mass and charge balanced.

The same reaction in each source database:
- KEGG: all-trans-Nonaprenyl diphosphate + 4-Hydroxybenzoate <=> Diphosphate + 3-Nonaprenyl-4-hydroxybenzoate
- MetaCyc: all-trans-nonaprenyl diphosphate + 4-hydroxybenzoate => 4-hydroxy-3-nonaprenylbenzoate + diphosphate
- Rhea: all-trans-nonaprenyl diphosphate + 4-hydroxybenzoate = 4-hydroxy-3-(all-trans-nonaprenyl)benzoate + diphosphate
- ModelSEED: 4-Hydroxybenzoate + Solanesyl diphosphate = PPi + H+ + Nonaprenyl-4-hydroxybenzoate

Names: solanesyl-diphosphate:4-hydroxybenzoate nonaprenyltransferase; 4-hydroxybenzoate nonaprenyltransferase; Geranylgeranyl transferase type-2 subunit beta; R07273; 2.5.1.39-RXN.m; 2.5.1.39-RXN.e; 4-hydroxybenzoate polyprenyltransferase
EC numbers: 2.5.1.39 (4-hydroxybenzoate polyprenyltransferase)
Source identifiers: KEGG R07273, MetaCyc 2.5.1.39-RXN, Rhea 17709, ModelSEED rxn05034, ModelSEED rxn17640, ModelSEED rxn37934
MetaNetX MNXR110956
